MNXR165491: NAD(+)--diphthamide ADP-ribosyltransferase

Reaction: diphthamide-[translation elongation factor 2] + NAD(+) = N-(ADP-D-ribosyl)diphthamide-[translation elongation factor 2] + nicotinamide
Not balanced or not checked.
Compounds:
- diphthamide-[translation elongation factor 2] (MNXM1089951; rheaG:10174)
- NAD(+) (MNXM8; chebi:57540), C21H26N7O14P2, charge -1, SMILES NC(=O)C1=CC=C[N+]([C@@H]2O[C@H](COP(=O)([O-])OP(=O)([O-])OC[C@H]3O[C@@H](N4C=NC5=C4N=CN=C5N)[C@H](O)[C@@H]3O)[C@@H](O)[C@H]2O)=C1
- N-(ADP-D-ribosyl)diphthamide-[translation elongation factor 2] (MNXM1089952; rheaG:10175)
- nicotinamide (MNXM216; chebi:17154), C6H6N2O, charge 0, SMILES NC(=O)C1=CC=CN=C1
EC numbers: 2.4.2.36 (NAD(+)--diphthamide ADP-ribosyltransferase)

The same reaction in each source database:
- Rhea 11820: diphthamide-[translation elongation factor 2] + NAD(+) = N-(ADP-D-ribosyl)diphthamide-[translation elongation factor 2] + nicotinamide + H(+)
